Pathway figure: Pathway deregulation in ovarian cancer
Paper: Gene expression profiling supports the hypothesis that human ovarian surface epithelia are multipotent and capable of serving as ovarian cancer initiating cells. Nathan J Bowen, et al. BMC Med Genomics. 2009;2:71-71. PMC2806370, F3
Possible Homo sapiens genes, matched automatically to the figure's text: SMO, RARA, ACD

Caption: Pathway deregulation in ovarian cancer. Individual signaling pathways hypothesized to be deregulated in the oncogenic transformation of ovarian surface epithelia (OSE) into ovarian cancer epithelia (CEPI). An individual OSE is represented on the left with individual pathways (as discussed in the text) labeled adjacent to their respective section of each cell. An individual CEPI with the same signaling pathways is represented on the right as a mirror image of the OSE cell. The legend describes the colored boxes and lines used to represent expression differences and potential interactions among genes. The juxtapositional placement of the two cell halves is meant to emphasize the dichotomous state of signaling between the OSE and CEPI as revealed by our gene expression microarrays.
